beta-Alanine metabolism in an unnamed organism
Subsystem of iRhto1108C (BioModels MODEL2408140001), a genome-scale metabolic model of an unnamed organism. It holds 5 reactions and 5 genes.
The model assigns no subsystems; reactions are grouped by the KEGG pathway of their KEGG reaction, so a group may be only a fragment of its pathway.

- 4-aminobutanal + H2O + NAD → gamma-aminobutyrate + 2 H+ + NADH in the mitochondrion. Aminobutyraldehyde dehydrogenase (EC 1.2.1.3), encoded by ALD4 [rt2756]. KEGG R02549.
- beta-alanine + ATP + (R)-pantoate → AMP + H+ + (R)-pantothenate + diphosphate in the cytoplasm. pantothenate synthase (EC 6.3.2.1), encoded by PAN6 [rt2107]. KEGG R02473.
- H2O + oxygen + spermine → 3-aminopropanal + hydrogen peroxide + spermidine in the cytoplasm. poylamine oxidase (EC 1.5.3.11), encoded by FMS1 [rt7571]. KEGG R09076.
- 3-aminopropanal + H2O + NAD → beta-alanine + 2 H+ + NADH in the cytoplasm. aldehyde dehydrogenase (3-aminopropanal, NAD) (EC 1.2.1.5), encoded by ALD4 [rt2756] or HFD1 [rt7955]. KEGG R00904.
- S-adenosylmethioninamine + spermidine → 5'-S-methyl-5'-thioadenosine + H+ + spermine in the cytoplasm. spermine synthase (EC 2.5.1.22), encoded by rt4913. KEGG R02869.

Genes: ALD4, PAN6, FMS1, HFD1, rt4913